Reaction class: C1a-C1b:*-P1b:C4a-C4a
KEGG reaction class RC00368 (atom-type changes at the reaction centre, the different atoms and the matched atoms)

Substrate-product pairs
- Acetaldehyde / Phosphonoacetaldehyde

Reactions
- Phosphonoacetaldehyde + H2O <=> Acetaldehyde + Orthophosphate (R00747)

Pathways
- Phosphonate and phosphinate metabolism (rn00440)
- Metabolic pathways (rn01100)
- Microbial metabolism in diverse environments (rn01120)

Orthologs
- phosphonoacetaldehyde hydrolase [EC:3.11.1.1] (K05306)
